Promazine
Homo sapiens, Comparative Toxicogenomics Database, MeSH D011395

Promazine results in decreased activity of protein:
- BCHE (PMID 236606)
- KCNH2 (PMID 28551711)

Promazine results in decreased expression of mRNA:
- CRH (PMID 16205782)

Interactions in context:
- Promazine inhibits the reaction [SLC22A2 protein results in increased uptake of 4-(4-dimethylaminostyryl)-1-methylpyridinium] (PMID 21599003)
